G-protein coupled receptor 4
Homo sapiens, CORUM

G protein coupled receptors (GPCRs) form homo- and hetero-dimers or -oligomers, which are functionally important. Lysophosphatidic acid (LPA) and sphingosine-1-phosphate (S1P) are bioactive lysophopholipids involved in diverse biological processes. The study examined homo- and hetero-dimerization among three major LPA receptors (LPA(1-3)), three major S1P receptors (S1P(1-3)), as well as OGR1 and GPR4. LPA receptors form homo- and hetero-dimers within the LPA receptor subgroup and hetero-dimers with other receptors (S1P(1-3) and GPR4) (PMID: 17023202).

Synonyms: GPR4 homodimer
Functions: G protein-coupled receptor signaling pathway
Cell line: HEK293 cells
Purification: beta galactosidase complementation
Reference: PMID 17023202

Subunits (1):
- GPR4 (G protein-coupled receptor 4): G-protein coupled receptor 4; 2 copies
